Cullen corylifolium extract
Mus musculus, Comparative Toxicogenomics Database, MeSH C000612485

Cullen corylifolium extract results in decreased expression of protein:
- Acadm, Acox1, Atp6v1e1, mt-Co2, Cpt1a, Cyp7a1, Ndufa12, Uqcrfs1 (PMID 38242895)

Cullen corylifolium extract results in increased expression of protein:
- Got1, Gpt (PMID 38242895)

Interactions in context:
- [Lipopolysaccharides results in increased susceptibility to Cullen corylifolium extract] which results in increased activity of and results in increased cleavage of CASP1 protein (PMID 38969277)
- [Lipopolysaccharides results in increased susceptibility to Cullen corylifolium extract] which results in increased expression of IL1B protein (PMID 38969277)

Effects on cell and tissue processes:
- Cullen corylifolium extract results in increased bone morphogenesis, in Tibia (PMID 20564544)
- Cullen corylifolium extract results in increased locomotory behavior (PMID 17555897)
- Cullen corylifolium extract results in increased positive regulation of bone development, in Tibia (PMID 20564544)
- Cullen corylifolium extract results in increased positive regulation of eosinophil extravasation, in Liver (PMID 38242895)
